iNRG857_1313: Alanine and Aspartate Metabolism
Organism: Escherichia coli O83:H1 str. NRG 857C
10 reactions and 13 genes.

reaction | equation | compartment | EC | gene rule | PMID
ALAR: Alanine racemase | L-Alanine ⇌ D-Alanine | cytosol | 5.1.1.1 | dadX [NRG857_06075] or alr [NRG857_20245] | -
DAAD: D-Amino acid dehydrogenase | D-Alanine + Flavin adenine dinucleotide oxidized + H2O → Flavin adenine dinucleotide reduced + Ammonium + Pyruvate | cytosol | 1.4.99.1 | NRG857_06070 | -
ALATA_L: L-alanine transaminase | 2-Oxoglutarate + L-Alanine ⇌ L-Glutamate + Pyruvate | cytosol | 2.6.1.2 | NRG857_11595 or NRG857_11955 | -
ASPTA: Aspartate transaminase | 2-Oxoglutarate + L-Aspartate ⇌ L-Glutamate + Oxaloacetate | cytosol | 2.6.1.1 | NRG857_04235 | -
ASNNpp: L-asparaginase | L-Asparagine + H2O → L-Aspartate + Ammonium | periplasm | 3.5.1.38, 3.5.5.4, 3.5.1.1 | ansB [NRG857_14525] | -
VPAMTr_copy2: Valine-pyruvate aminotransferase | 3-Methyl-2-oxobutanoate + L-Alanine → Pyruvate + L-Valine | cytosol | 2.6.1.66 | avtA [NRG857_17785] | -
ASNN: L-asparaginase | L-Asparagine + H2O → L-Aspartate + Ammonium | cytosol | 3.5.1.38, 3.5.5.4, 3.5.1.1 | ansA [NRG857_08850] or NRG857_03715 | -
ASNS1: Asparagine synthase (glutamine-hydrolysing) | L-Aspartate + ATP + L-Glutamine + H2O → AMP + L-Asparagine + L-Glutamate + H+ + Diphosphate | cytosol | 6.3.5.4 | asnB [NRG857_02995] | -
ASNS2: Asparagine synthetase | L-Aspartate + ATP + Ammonium → AMP + L-Asparagine + H+ + Diphosphate | cytosol | 6.3.1.1, 6.3.5.4 | NRG857_18645 | -
ASPT: L-aspartase | L-Aspartate → Fumarate + Ammonium | cytosol | 4.3.1.1 | aspA [NRG857_21055] | -